Isoprenoid pathway for the production of biobased diesel and jet fuels
Leveraging microbial biosynthetic pathways for the generation of ‘drop-in’ biofuels. Amin Zargar, et al. Curr Opin Biotechnol. 2017 Jun;45:156-163. PMC6283405, F2

Isoprenoid pathway for the production of biobased diesel and jet fuels. (a) Acetyl-CoA generates the building blocks for isoprenoid production through the mevalonate pathway. (b) Farenyl pyrophosphate synthase (FPPS) synthesizes feranyl pyrophosphate (FPP) from two IPP and one DMAPP. Farnesene and bisabolene are synthesized by their respective synthases from FPP. Hydrogenation of each molecule produces biodiesel fuel candidates. (c) Geranyl pyrophosphate synthase (GPPS), converts an IPP and DMAPP molecule to geranyl pyrophosphate (GPP). Limonene and pinene are synthesized by limonene and pinene synthase, respectively. Chemically dimerized pinene and hydrogenated limonene are biobased jet fuel candidates.
